Cimicifuga extract BNO 1055
Rattus norvegicus, Comparative Toxicogenomics Database, MeSH C475575

Cimicifuga extract BNO 1055 results in decreased expression of mRNA:
- Acp5, Col1a1 (PMID 15917159)

Cimicifuga extract BNO 1055 affects the expression of mRNA:
- Esr2, Igf1 (PMID 19350480)
